1,4-Dioxane: biotransformation pathway (enviPath, EAWAG-BBD)

1,4-Dioxane is used as a stabilizer in chlorinated solvents. It is an emerging water contaminant known to cause respiratory tract and eye irritant. Furthermore, it is considered a possible human carcinogen, having been shown to be one in rats and guinea pigs. The main routes of human exposure are dermal contact, ingestion, and inhalation ([http://www.ncbi.nlm.nih.gov/pubmed/8713712|DeRosa et al., 1996]). Both P. dioxanivorans CB1190 and P. benzenivorans B5 contain putative dioxane monooxygenases induced by 1,4-dioxane or THF. Other strains are capable of cometabolic degradation after growth on THF, propane, and toluene. Based on intermediates identified during degradation, 1,4-dioxane is likely hydroxylated at an ether-bond-associated carbon atom by monooxygenases, resulting in spontaneous oxidizion and ring cleavage to form 2-hydroxyethoxyacetate. A second monooxygenase attack at either the ortho or para position with respect to the carboxylic acid moiety yields a mixture of two dihydroxyethoxyacetates. Spontaneous protonation of the hemiacetal bond results in the progressive formation of various small organic molecules including ethylene gylcol, glyoxylate, glycoaldehyde, oxalate (not shown), and glycolate ([http://www.ncbi.nlm.nih.gov/pubmed/18044507|Mahendra et al., 2007]). The fungus Cordyceps sinensis is able to use 1,4-Dioxane as a sole source of carbon. 1,4-Dioxane is converted to two molecules of ethylene glycol via the proposed formation of two hemiacetals at one side of the dioxane molecule by etherase-type reactions ([http://www.ncbi.nlm.nih.gov/pubmed/15746326|Nakamiya et al., 2005]). Ethylene glycol is degraded via intermediary metabolism. Extracellular fungal peroxygenases have also been shown to oxidatively cleave a diverse set of low molecular weight ethers including 1,4-dioxane ([http://www.ncbi.nlm.nih.gov/pubmed/19713216|Kinne et al., 2009]).

Transformation steps:
1. 1,4-Dioxane (C1COCCO1) => Ethylene Glycol (C(CO)O)
2. 1,4-Dioxane (C1COCCO1) => Dioxanone (C1COC(=O)CO1)
3. Dioxanone (C1COC(=O)CO1) => 2-Hydroxyethoxyacetate (C(COCC(=O)[O-])O); rule bt0024-2218 SMIRKS [#6:2]-[#8:1]-[#6:6](-[#1,#6:3])=[O:7]>>[H][#8]-[#6:2].[#8-:1]-[#6:6](-[#1,#6:3])=[O:7]
4. 2-Hydroxyethoxyacetate (C(COCC(=O)[O-])O) => p-Dihydroxyethoxyacetate (C(C(O)OCC(=O)[O-])O)
5. 2-Hydroxyethoxyacetate (C(COCC(=O)[O-])O) => o-Dihydroxethoxyacetate (C(COC(C(=O)[O-])O)O)
6. p-Dihydroxyethoxyacetate (C(C(O)OCC(=O)[O-])O) => Glycolate (C(C(=O)[O-])O); rule bt0434-4149 SMIRKS [#6:4]-[#8:1]-[#6:3](-[#6:5])-[#8:2]([H])>>[#6:4]-[#8:1].[#6:5]-[#6:3]=[O:2]
7. o-Dihydroxethoxyacetate (C(COC(C(=O)[O-])O)O) => Ethylene Glycol (C(CO)O); rule bt0434-4149 SMIRKS [#6:4]-[#8:1]-[#6:3](-[#6:5])-[#8:2]([H])>>[#6:4]-[#8:1].[#6:5]-[#6:3]=[O:2]